Pathway: L-tryptophan biosynthesis
Organism: Staphylococcus carnosus (strain TM300)

Class: Amino-acid biosynthesis

Sub-pathway: L-tryptophan from chorismate
Step 2 of 5: Anthranilate phosphoribosyltransferase, gene trpD (Sca_1014), UniProt B9DP50, EC 2.4.2.18
  N-(5-phospho-beta-D-ribosyl)anthranilate + diphosphate = 5-phospho-alpha-D-ribose 1-diphosphate + anthranilate [RHEA:11768]
  Cofactors: Mg(2+)
  Function: Catalyzes the transfer of the phosphoribosyl group of 5-phosphorylribose-1-pyrophosphate (PRPP) to anthranilate to yield N-(5'-phosphoribosyl)-anthranilate (PRA).
  Evidence for the pathway: by sequence model
Step 3 of 5: N-(5'-phosphoribosyl)anthranilate isomerase, gene trpF (Sca_1016), UniProt B9DP52, EC 5.3.1.24
  N-(5-phospho-beta-D-ribosyl)anthranilate = 1-(2-carboxyphenylamino)-1-deoxy-D-ribulose 5-phosphate [RHEA:21540]
  Evidence for the pathway: by sequence model
Step 5 of 5: Tryptophan synthase alpha chain, gene trpA (Sca_1018), UniProt B9DP27, EC 4.2.1.20
  (1S,2R)-1-C-(indol-3-yl)glycerol 3-phosphate + L-serine = D-glyceraldehyde 3-phosphate + L-tryptophan + H2O [RHEA:10532]
  Evidence for the pathway: by sequence model
